MNXR184827: reaction in the MetaNetX namespace

Reaction: a sulfurated [sulfur carrier] (MNXM162398) + an [L-cysteine desulfurase] (MNXM6308) = C15812 (MNXM163766) + an unsulfurated [sulfur carrier] (MNXM96151)
Not balanced or not checked.
Compounds:
- a sulfurated [sulfur carrier] (MNXM162398; metacycM:Sulfurated-Sulfur-Acceptors), H4S*, charge 0, SMILES [H]S[*]([H])([H])[H]
- an [L-cysteine desulfurase] (MNXM6308; metacycM:L-Cysteine-Desulfurases), C3H5NOS*2, charge 0, SMILES [*]N[C@@H](CS)C([*])=O
- C15812 (MNXM163766; seedM:cpd14548)
- an unsulfurated [sulfur carrier] (MNXM96151; metacycM:Unsulfurated-Sulfur-Acceptors), H4*, charge 0, SMILES [H][*]([H])([H])[H]

The same reaction in each source database:
- ModelSEED rxn42862: C15812 + Unsulfurated-Sulfur-Acceptors = L-Cysteine-Desulfurases + Sulfurated-Sulfur-Acceptors
